A KEGG ortholog group

[Functional classification]
  KEGG Orthology (KO) > Not Included in Pathway or Brite > Unclassified: genetic information processing > Viral proteins

The ortholog described above: Vibrio phage DNA polymerase
KEGG ortholog K26627
Symbol: pol
